Targeting Human Transmission Biology for Malaria Elimination
Targeting Human Transmission Biology for Malaria Elimination. Sandra K. Nilsson, et al. PLoS Pathog. 2015 Jun;11(6):e1004871. PMC4472755, Fig 2

During each asexual cycle within the human blood, a small proportion of parasites cease to replicate asexually and instead produce sexual progeny that develop into nonreplicating gametocytes, capable of onward transmission to the mosquito vector. Commitment to the sexual pathway occurs at a low “baseline” rate during each asexual replication cycle [,], and the decision to switch is thought to be made prior to schizogony during the previous asexual replication cycle [–]. The switch to gametocytogenesis is governed by the essential transcription factor PfAP2-G (), which is epigenetically controlled byPfHda2 and PfHP1 [,]. PfHda2 likely promotes transcriptional silencing by removing acetyl groups on histones, thereby allowing methylation of histone 3 lysine 9 (H3K9). PfHP1 may subsequently bind H3K9me, leading to heterochromatin formation and Pfap2-g repression. The perinuclear protein Pfgdv1 is another key player that likely operates upstream of PfAP2-G. Pfgdv1 is expressed in a subset of schizonts, is associated with an increased expression of genes involved in early gametocytogenesis, and has been shown to be critical for gametocyte production []. The Nima-related kinase Pfnek4 may also play a role in sexual commitment, as the kinase is expressed in a subpopulation of schizonts that display a higher sexual conversion rate []. Pfnek4 is, however, not strictly gametocyte specific and can be genetically deleted without affecting gametocyte formation []. Although constitutively silenced in asexual parasites, Pfap2-g could be prone to stochastic activation, resulting in a low level of gametocyte formation. Once initiated, the transcription of Pfap2-g may be further activated via a positive feedback loop. The baseline conversion rate can be altered by various factors: those that are derived from the parasites themselves (found within conditioned medium from high-parasitemia in vitro cultures) and those that are exogenous (antimalarial drugs, anemia, elevated reticulocyte levels, and host immune factors). Enhanced conversion by external factors is extensively reviewed elsewhere []. It has recently been demonstrated that the conditioned medium effect is the result of cellular communication within the parasite population via pRBC-derived microvesicles () [,].

Possible Homo sapiens genes, matched automatically to the figure's text: ADCY7, ADCY9, ADCY10, ADCY3, ADCY2, ADCY5, ADCY6, ADCY1, ADCY4, ADCY8
